UDP-4-deoxy-4-formamido-beta-L-arabinose biosynthesis in Escherichia coli (strain ATCC 8739 / DSM 1576 / NBRC 3972 / NCIMB 8545 / WDCM 00012 / Crooks)

Class: Nucleotide-sugar biosynthesis

Sub-pathway: UDP-4-deoxy-4-formamido-beta-L-arabinose from UDP-alpha-D-glucuronate
Step 1 of 3: Bifunctional polymyxin resistance protein ArnA, gene arnA (EcolC_1394), UniProt B1IXT2, EC 2.1.2.13, 1.1.1.305
  UDP-alpha-D-glucuronate + NAD(+) = UDP-beta-L-threo-pentopyranos-4-ulose + CO2 + NADH [RHEA:24702]
  UDP-4-amino-4-deoxy-beta-L-arabinose + (6R)-10-formyltetrahydrofolate = UDP-4-deoxy-4-formamido-beta-L-arabinose + (6S)-5,6,7,8-tetrahydrofolate + H(+) [RHEA:24706]
  Function: Bifunctional enzyme that catalyzes the oxidative decarboxylation of UDP-glucuronic acid (UDP-GlcUA) to UDP-4-keto-arabinose (UDP-Ara4O) and the addition of a formyl group to UDP-4-amino-4-deoxy-L-arabinose (UDP-L-Ara4N) to form UDP-L-4-formamido-arabinose (UDP-L-Ara4FN). The modified arabinose is attached to lipid A and is required for resistance to polymyxin and cationic antimicrobial peptides.
  Evidence for the pathway: by sequence model
Step 2 of 3: UDP-4-amino-4-deoxy-L-arabinose--oxoglutarate aminotransferase, gene arnB (EcolC_1396), UniProt B1IXT4, EC 2.6.1.87
  UDP-4-amino-4-deoxy-beta-L-arabinose + 2-oxoglutarate = UDP-beta-L-threo-pentopyranos-4-ulose + L-glutamate [RHEA:24710]
  Cofactors: pyridoxal 5'-phosphate
  Function: Catalyzes the conversion of UDP-4-keto-arabinose (UDP-Ara4O) to UDP-4-amino-4-deoxy-L-arabinose (UDP-L-Ara4N). The modified arabinose is attached to lipid A and is required for resistance to polymyxin and cationic antimicrobial peptides.
  Evidence for the pathway: by sequence model
Step 3 of 3: Bifunctional polymyxin resistance protein ArnA, gene arnA (EcolC_1394), UniProt B1IXT2, EC 2.1.2.13, 1.1.1.305
  UDP-alpha-D-glucuronate + NAD(+) = UDP-beta-L-threo-pentopyranos-4-ulose + CO2 + NADH [RHEA:24702]
  UDP-4-amino-4-deoxy-beta-L-arabinose + (6R)-10-formyltetrahydrofolate = UDP-4-deoxy-4-formamido-beta-L-arabinose + (6S)-5,6,7,8-tetrahydrofolate + H(+) [RHEA:24706]
  Evidence for the pathway: by sequence model
